MNXR153716: gluconate 2-dehydrogenase (periplasm)

Reaction: FADH2 (MNXM1105762) [side 1] + 2 H(+) (MNXM1) [side 1] + 2-dehydro-D-gluconate (MNXM582) [side 2] = FAD (MNXM1364149) [side 1] + D-gluconate (MNXM341) [side 2]
Mass and charge balanced. Transport between compartments.

The same reaction in each source database:
- ModelSEED rxn12740 (gluconate 2-dehydrogenase (periplasm); GADktpp; gluconate 2-dehydrogenase): FAD [inside] + GLCN [outside] = 2-Dehydro-D-gluconate [outside] + FADH2 [inside]
